Psen2 (MGI:MGI:109284)
GO-CAM causal activity model. Organism: Mus musculus.

Annotated activities:
- Psen2 has aspartic endopeptidase activity, intramembrane cleaving [PMID 12684521]
- Psen2 has endopeptidase activity [PMID 17556541]
- Psen2 acts causally upstream of or within amyloid-beta metabolic process [PMID 12684521]
- Psen2 acts causally upstream of or within neuroinflammatory response (occurs in mature microglial cell) [PMID 21206757]
- Psen2 acts causally upstream of or within calcium ion transport [PMID 16204356]
- Psen2 acts causally upstream of or within tumor necrosis factor production (occurs in mature microglial cell) [PMID 21206757]
- Psen2 acts causally upstream of or within embryo development [PMID 10557208]
- Psen2 acts causally upstream of or within regulation of protein binding [PMID 17920016]
- Psen2 acts causally upstream of or within obsolete regulation of epidermal growth factor-activated receptor activity [PMID 17556541]
- Psen2 acts causally upstream of or within lung alveolus development [PMID 10518543]
- Psen2 acts causally upstream of or within protein maturation [PMID 11943765]
- Psen2 acts causally upstream of or within endoplasmic reticulum calcium ion homeostasis [PMID 12460542]
- Psen2 acts causally upstream of or within protein metabolic process [PMID 17097608]
- Psen2 acts causally upstream of or within thymus development [PMID 17698590]
- Psen2 acts causally upstream of or within cell fate specification [PMID 15525534]
- Psen2 acts causally upstream of or within memory [PMID 15148382]
- Psen2 acts causally upstream of or within anagen (occurs in hair inner root sheath) [PMID 15525534]
- Psen2 acts causally upstream of or within interleukin-6 production (occurs in mature microglial cell) [PMID 21206757]
- Psen2 acts causally upstream of or within regulation of synaptic plasticity [PMID 15066262]
- Psen2 acts causally upstream of or within positive regulation of apoptotic process (occurs in foot) [PMID 16169548]
- Psen2 acts causally upstream of or within negative regulation of protein-containing complex assembly [PMID 19376115]
- Psen2 acts causally upstream of or within negative regulation of apoptotic signaling pathway [PMID 15148382]
- Psen2 acts causally upstream of or within myeloid leukocyte differentiation [PMID 15122901]
- Psen2 acts causally upstream of or within positive regulation of extrinsic apoptotic signaling pathway via death domain receptors [PMID 8940094]
- Psen2 acts causally upstream of or within positive regulation of coagulation [PMID 12646573]
- Psen2 acts causally upstream of or within forebrain development [PMID 15148382]
- Psen2 acts causally upstream of or within negative regulation of protein binding [PMID 19376115]
- Psen2 acts causally upstream of or within protein processing (occurs in embryo; occurs in early embryonic cell (metazoa)) [PMID 15280425]
- Psen2 acts causally upstream of or within somitogenesis [PMID 10557208]
- Psen2 acts causally upstream of or within hematopoietic progenitor cell differentiation [PMID 15122901]
- Psen2 acts causally upstream of or within brain morphogenesis [PMID 17614943]
- Psen2 acts causally upstream of or within hair follicle development [PMID 10557208]
- Psen2 acts causally upstream of or within positive regulation of apoptotic process (occurs in hand) [PMID 16169548]
- Psen2 acts causally upstream of or within learning or memory [PMID 15066262]
- Psen2 acts causally upstream of or within T cell activation involved in immune response [PMID 17698590]
- Psen2 acts causally upstream of or within dorsal/ventral neural tube patterning [PMID 10557208]
- Psen2 acts causally upstream of or within T cell receptor signaling pathway [PMID 17698590]
- PR:000036858 acts causally upstream of or within negative regulation of extrinsic apoptotic signaling pathway via death domain receptors [PMID 9353287]
- Psen2 acts causally upstream of or within cardiac muscle contraction [PMID 16204356]
- Psen2 acts causally upstream of or within protein transport [PMID 11943765]
- Psen2 acts causally upstream of or within embryonic limb morphogenesis [PMID 16169548]
- Psen2 acts causally upstream of or within Notch signaling pathway [PMID 17698590]
- Psen2 acts causally upstream of or within negative regulation of protein phosphorylation [PMID 15148382]
- Psen2 acts causally upstream of or within locomotion [PMID 15148382]
- Psen2 has protein binding; input Icam5 [PMID 11719200]
- Psen2 has protein binding; input Sri [PMID 16204356]
- Psen2 has protein binding; input Aph1a [PMID 15474363]
- Psen2 has protein binding; input Ryr2 [PMID 16204356]
- Psen2 has protein binding; input Ncstn [PMID 15474363]
- Psen2 has protein binding; input Psenen [PMID 15474363]
Other statements:
- Psen2 (located in Z disc) [PMID 16204356]
- Psen2 (located in ciliary basal body (part of epidermis)) [PMID 21703454]
- Psen2 (located in cytosol) [PMID 9535056]
- Psen2 (located in endoplasmic reticulum (part of brain)) [PMID 19376115]
- Psen2 (located in membrane) [PMID 12684521]
- Psen2 (located in neuronal cell body (part of CNS neuron (sensu Vertebrata); part of brainstem)) [PMID 9203550]
- Psen2 (located in neuronal cell body (part of CNS neuron (sensu Vertebrata); part of corpus striatum)) [PMID 9203550]
- Psen2 (located in neuronal cell body (part of CNS neuron (sensu Vertebrata); part of cortical layer V)) [PMID 9203550]
- Psen2 (located in neuronal cell body (part of CNS neuron (sensu Vertebrata); part of hypothalamus)) [PMID 9203550]
- Psen2 (located in neuronal cell body (part of amygdala; part of CNS neuron (sensu Vertebrata))) [PMID 9203550]
- Psen2 (located in neuronal cell body (part of cortical layer II; part of CNS neuron (sensu Vertebrata))) [PMID 9203550]
- Psen2 (located in neuronal cell body (part of diencephalon; part of CNS neuron (sensu Vertebrata))) [PMID 9203550]
- Psen2 (located in neuronal cell body (part of dorsal thalamus; part of CNS neuron (sensu Vertebrata))) [PMID 9203550]
- Psen2 (located in neuronal cell body (part of globus pallidus; part of CNS neuron (sensu Vertebrata))) [PMID 9203550]
- Psen2 (located in neuronal cell body (part of hippocampus CA1; part of pyramidal neuron)) [PMID 9203550]
- Psen2 (located in neuronal cell body (part of pyramidal neuron; part of hippocampus CA2)) [PMID 9203550]
- Psen2 (located in neuronal cell body (part of pyramidal neuron; part of hippocampus CA3)) [PMID 9203550]
- Psen2 (located in neuronal cell body (part of telencephalon septum; part of CNS neuron (sensu Vertebrata))) [PMID 9203550]
- Psen2 (part of gamma-secretase complex) [PMID 21206757]